nuclear hormone receptor family member NHR-80
KEGG ortholog K19773
Symbol: NHR80

[Pathways]
  Longevity regulating pathway - worm (map04212)

[Genes in model organisms]
  Caenorhabditis elegans (nematode): nhr-80

[References]
  Goudeau J et al. Fatty acid desaturation links germ cell loss to longevity through NHR-80/HNF4 in C. elegans. PLoS Biol 9:e1000599 (2011) PMID:21423649
